Receptor: Sec63
Organism: Mus musculus
Protein name: Translocation protein SEC63 homolog

Ligands in cell-cell communication lists:
Dsc2 (Desmocollin-2): listed by NicheNet v1; predicted
Dsg2 (Desmoglein-2): listed by NicheNet v1; predicted
Jag2 (Protein jagged-2): listed by NicheNet v1; predicted
Manf (Mesencephalic astrocyte-derived neurotrophic factor): listed by NicheNet v1; predicted
Nenf (Neudesin): listed by NicheNet v1; predicted
Pcdh7: listed by NicheNet v1; predicted